# T4P secretin-associated protein TsaP (tsaP, PA0020)

Organism: Pseudomonas aeruginosa PAO1
Location: Unknown
Specific function: peptidoglycan binding